Molecular structures of clinically approved histone deacetylase inhibitors
Natural Compound Histone Deacetylase Inhibitors (HDACi): Synergy with Inflammatory Signaling Pathway Modulators and Clinical Applications in Cancer. Hélène Losson, et al. Molecules. 2016 Nov;21(11):1608. PMC6274245, F3

Molecular structures of clinically approved histone deacetylase inhibitors. (Trichostatin A is not clinically approved but added here as a precursor of a structural precursor of clinically used hydroxamate-derivatives).
